Pathway: glycolysis
Organism: Chondrus crispus (Carrageen Irish moss) (Polymorpha crispa)

Class: Carbohydrate degradation

Sub-pathway: pyruvate from D-glyceraldehyde 3-phosphate
Step 1 of 5: Glyceraldehyde-3-phosphate dehydrogenase, cytosolic, gene GAPC, UniProt P34920, EC 1.2.1.12
  D-glyceraldehyde 3-phosphate + phosphate + NAD(+) = (2R)-3-phospho-glyceroyl phosphate + NADH + H(+) [RHEA:10300]
  Location: Cytoplasm
